L-rhamnose metabolism in Yersinia pseudotuberculosis serotype O:1b (strain IP 31758)

Class: Carbohydrate metabolism

Member: L-rhamnose mutarotase, gene rhaM (YpsIP31758_3759), UniProt A7FN85, EC 5.1.3.32
  alpha-L-rhamnose = beta-L-rhamnose [RHEA:25584]
  Location: Cytoplasm
  Function: Involved in the anomeric conversion of L-rhamnose.
  Evidence for the pathway: by sequence model
